senkirkine
Homo sapiens, Comparative Toxicogenomics Database, MeSH C009238

Senkirkine results in decreased expression of mRNA:
- ABCB11, ABCC3, ABCC6, ACSL1, ACSM3, ADH1A, AFF3, AGXT, ALDH5A1, ALDH6A1, ALDH8A1, CES3, CYP27A1, CYP2C8, CYP2D6, CYP3A5, CYP4A11, CYP4A22, CYP4F12, CYP4F3, CYP7A1, CYP8B1, DPYD, EPHX2, FMO3, FMO4, FMO5, GAMT, GLYAT, GPHN, HNMT, MAOA, MAOB, NEB, NNMT, PTPRD, RAPGEF4, SLC10A1, SLC22A7, SLC22A9, SLCO2B1, SULT1E1, SULT2A1, TENM1, TENM2, UGT3A1, VPS13B, XDH (PMID 26100227)

Senkirkine results in increased expression of mRNA:
- AREG, CYP3A4, DHRS9, GEM, GLS, GPRC5A, ISG20, MAFF, MMP1, NAA20, NQO1, RRAD, UCHL3 (PMID 26100227)

Senkirkine results in increased cleavage of protein:
- CASP3, CASP8 (PMID 29458164)

Senkirkine metabolite results in increased expression of mRNA:
- FAS, PTGS2 (PMID 30465738)

Senkirkine results in increased activity of protein:
- CASP9 (PMID 29458164)

Senkirkine results in increased expression of protein:
- H2AX (PMID 31154085)

Senkirkine metabolite results in decreased expression of mRNA:
- PTGIS (PMID 30465738)

Effects on cell and tissue processes:
- senkirkine results in increased apoptotic process, in Liver, Cell Line, Tumor (PMID 29458164)
- senkirkine results in decreased cell growth, in Liver, Cell Line, Tumor (PMID 29458164)
- senkirkine affects regulation of mitochondrial membrane potential, in Liver, Cell Line, Tumor (PMID 29458164)
